Pathway: carbohydrate sulfation
Organism: Rattus norvegicus (Rat)

Class: Protein modification

Member: Carbohydrate sulfotransferase 10, gene Chst10, UniProt O54702, EC 2.8.2.-
  3-O-{beta-D-GlcA-(1->[3)-alpha-D-Xyl-(1->3)-beta-D-GlcA-(1->](n)-4)-beta-D-Xyl-(1->4)-Rib-ol-P-Rib-ol-P-3-beta-D-GalNAc-(1->3)-beta-D-GlcNAc-(1->4)-O-6-P-alpha-D-Man}-L-Thr-[protein] + 3'-phosphoadenylyl sulfate => 3-O-{O-3-S-beta-D-GlcA-(1->[3)-alpha-D-Xyl-(1->3)-beta-D-GlcA-(1->](n)-4)-beta-D-Xyl-(1->4)-Rib-ol-P-Rib-ol-P-3-beta-D-GalNAc-(1->3)-beta-D-GlcNAc-(1->4)-O-6-P-alpha-D-Man}-L-Thr-[protein] + adenosine 3',5'-bisphosphate + H(+) [RHEA:68304] PMID:23723439
  17beta-estradiol 3-O-(beta-D-glucuronate) + 3'-phosphoadenylyl sulfate => 17beta-estradiol 3-O-(3-sulfo-beta-D-glucuronate) + adenosine 3',5'-bisphosphate + H(+) [RHEA:68696]
  17beta-estradiol 3-O-(beta-D-glucuronate) 17-sulfate + 3'-phosphoadenylyl sulfate => 17beta-estradiol 3-O-(3-sulfo-beta-D-glucuronate) 17-sulfate + adenosine 3',5'-bisphosphate + H(+) [RHEA:68660]
  17beta-estradiol 17-O-(beta-D-glucuronate) + 3'-phosphoadenylyl sulfate => 17beta-estradiol 17-O-(3-sulfo-beta-D-glucuronate) + adenosine 3',5'-bisphosphate + H(+) [RHEA:68664]
  16alpha,17beta-estriol 3-O-(beta-D-glucuronate) + 3'-phosphoadenylyl sulfate => 16alpha,17beta-estriol 3-O-(3-sulfo-beta-D-glucuronate) + adenosine 3',5'-bisphosphate + H(+) [RHEA:68668]
  16alpha,17beta-estriol 16-O-(beta-D-glucuronate) + 3'-phosphoadenylyl sulfate => 16alpha,17beta-estriol 16-O-(3-sulfo-beta-D-glucuronate) + adenosine 3',5'-bisphosphate + H(+) [RHEA:68672]
  16alpha,17beta-estriol 17-O-(beta-D-glucuronate) + 3'-phosphoadenylyl sulfate => 16alpha,17beta-estriol 17-O-(3-sulfo-beta-D-glucuronate) + adenosine 3',5'-bisphosphate + H(+) [RHEA:68700]
  estrone 3-O-(beta-D-glucuronate) + 3'-phosphoadenylyl sulfate => estrone 3-O-(3-sulfo-beta-D-glucuronate) + adenosine 3',5'-bisphosphate + H(+) [RHEA:68676]
  3alpha,20alpha-dihydroxy-5beta-pregnane 3-O-(beta-D-glucuronate) + 3'-phosphoadenylyl sulfate => 3alpha,20alpha-dihydroxy-5beta-pregnane 3-O-(3-sulfo-beta-D-glucuronate) + adenosine 3',5'-bisphosphate + H(+) [RHEA:68680]
  testosterone 17-O-(beta-D-glucuronate) + 3'-phosphoadenylyl sulfate => testosterone 17-O-(3-sulfo-beta-D-glucuronate) + adenosine 3',5'-bisphosphate + H(+) [RHEA:68684]
  3beta-androst-5-en-17-one 3-O-(beta-D-glucuronate) + 3'-phosphoadenylyl sulfate => 3beta-androst-5-en-17-one 3-O-(3-sulfo-beta-D-glucuronate) + adenosine 3',5'-bisphosphate + H(+) [RHEA:68688]
  3alpha,17alpha-dihydroxy-5beta-androstane-11-one-17beta-carboxylate 3-O-(beta-D-glucuronate) + 3'-phosphoadenylyl sulfate => 3alpha,17alpha-dihydroxy-5beta-androstane-11-one-17beta-carboxylate 3-O-(3-sulfo-beta-D-glucuronate) + adenosine 3',5'-bisphosphate + H(+) [RHEA:68692]
  3alpha-hydroxyetiocholan-17-one 3-O-(beta-D-glucuronate) + 3'-phosphoadenylyl sulfate => 3alpha-hydroxyetiocholan-17-one 3-O-(3-sulfo-beta-D-glucuronate) + adenosine 3',5'-bisphosphate + H(+) [RHEA:68704]
  Location: Golgi apparatus membrane; Single-pass type II membrane protein
  Function: Catalyzes the transfer of sulfate from 3'-phosphoadenylyl sulfate (PAPS) to position 3 of terminal glucuronic acid of both protein- and lipid-linked oligosaccharides. Participates in biosynthesis of HNK-1 carbohydrate structure 3-O-sulfo-beta-D-GlcA-(1->3)-beta-D-Gal-(1->4)-D-GlcNAc-R, a sulfated glucuronyl-lactosaminyl residue carried by many neural recognition molecules, which is involved in cell interactions during ontogenetic development and in synaptic plasticity in the adult. May be indirectly involved in synapse plasticity of the hippocampus, via its role in HNK-1 biosynthesis (PubMed:9368071). Sulfates terminal glucuronyl residue of the laminin globular (LG)-domain binding epitope on DAG1/alpha-dystroglycan and prevents further polymerization by LARGE1 glycosyltransferase. Likely defines the chain length of LG epitope, conferring binding specificity to extracellular matrix components (PubMed:23723439). Plays a role in down-regulating the steroid hormones. Sulfates glucuronidated estrogens and androgens with an impact in hormone cycle and fertility. Has a preference for glucuronyl moiety at the 3-hydroxyl group of a sterol ring rather than the 17-hydroxyl group, showing high catalytic efficiency for 17beta-estradiol 3-O-(beta-D-glucuronate) and dehydroepiandrosterone 3-O-(beta-D-glucuronate) hormones (By similarity).
  Evidence for the pathway: by similarity
